A drug

## Properties
  Type: Modified peptide

## Efficacy
  Antidiabetic, Glucagon-like peptide 1 (GLP-1) receptor agonist

## Targets
  GLP1R

## Pathways of the targets
  Neuroactive ligand-receptor interaction (hsa04080)
  Insulin secretion (hsa04911)

## Class
  Antidiabetic agent
  DG02044  Hypoglycemic agent
  DG01493  GLP-1 receptor agonist
  DG03355  Oxyntomodulin analog

This drug is Pegapamodutide (USAN/INN).
KEGG drug D10970

## Classification
  Drug groups > Antidiabetic agent > DG02044  Hypoglycemic agent > DG01493  GLP-1 receptor agonist
  Drug groups > Antidiabetic agent > DG03355  Oxyntomodulin analog
  Target-based classification of drugs > G Protein-coupled receptors > Secretin receptor family > Glucagon > GLP1R

## Comment
  Oxyntomodulin analog
  Treatment of diabetes and obesity

## Cross-references
  CAS: 1492924-65-8
  PubChem: 342581818
